Reaction: H2O + L-Tryptophan + O2 <-> NH3 + H2O2 + Indolepyruvate (SABIO-RK)
Pathways: Metabolic pathways; Nitrogen metabolism; Tryptophan metabolism
KEGG Reaction: R00677
MetaNetX Reaction: MNXR146595
Rhea Reaction: 61244

Agkistrodon rhodostoma: L-amino-acid oxidase (EC 1.4.3.2).
  - L-Tryptophan + O2 + H2O => H2O2 + NH3 + Indolepyruvate; rate law Michaelis-Menten; pH 8.5, 25 °C; Km(L-Tryptophan) 8e-05 M, concentration(unknown compound) 0.002 to 0.007 mg/ml, kcat/Km(L-Tryptophan) 1.1e+04 M^-1 s^-1, kcat 0.88 s^-1
Bungarus fasciatus: L-amino-acid oxidase (EC 1.4.3.2), A8QL52. Source: Purification, characterization and biological activities of the L-amino acid oxidase from Bungarus fasciatus snake venom (PMID 19393676).
  - H2O + L-Tryptophan + O2 => NH3 + Indolepyruvate + H2O2; tissue venom; cofactor FAD; rate law Michaelis-Menten; pH 8.5, 25 °C; concentration(unknown compound) 0.004 to 0.02 mg/ml, Km(L-Tryptophan) 0.00027 M, kcat 98.82 s^-1, kcat/Km(L-Tryptophan) 3.66e+05 M^-1 s^-1
Daboia russelii: L-amino-acid oxidase (EC 1.4.3.2), G8XQX1. Source: Cloning, characterization and mutagenesis of Russell's viper venom L-amino acid oxidase: Insights into its catalytic mechanism (PMID 21802487).
  - L-Tryptophan + O2 + H2O => Indolepyruvate + NH3 + H2O2; tissue venom; cofactor FAD; rate law Michaelis-Menten; pH 7.5, 25 °C; kcat/Km(L-Tryptophan) 1.802e+04 M^-1 s^-1, Km(L-Tryptophan) 0.000318 M, concentration(unknown compound) 0.002 mg/ml, concentration(L-Tryptophan) 3e-08 to 9.79e-05 M
Daboia russelii: L-amino-acid oxidase (EC 1.4.3.2), P0DI90. Source: Two L-amino acid oxidase isoenzymes from Russell's viper (Daboia russelli russelli) venom with different mechanisms of inhibition by substrate analogs (PMID 18384385).
  - H2O + L-Tryptophan + O2 => H2O2 + NH3 + Indolepyruvate; tissue venom; cofactor FAD; rate law Michaelis-Menten; pH 6.8, 25 °C; kcat/Km(L-Tryptophan) 5.51e+04 M^-1 s^-1, concentration(unknown compound) 1.5e-08 to 3e-08 M, concentration(L-Tryptophan) 1.5e-05 to 0.0001 M, Km(L-Tryptophan) 0.0002351 M
Daboia russelii: L-amino-acid oxidase (EC 1.4.3.2), P86535. Source: Two L-amino acid oxidase isoenzymes from Russell's viper (Daboia russelli russelli) venom with different mechanisms of inhibition by substrate analogs (PMID 18384385).
  - H2O + O2 + L-Tryptophan => H2O2 + NH3 + Indolepyruvate; tissue venom; cofactor FAD; rate law Michaelis-Menten; pH 6.8, 25 °C; concentration(L-Tryptophan) 1.5e-05 to 0.0001 M, Km(L-Tryptophan) 0.0002109 M, concentration(unknown compound) 1.5e-08 to 3e-08 M, kcat/Km(L-Tryptophan) 6.41e+04 M^-1 s^-1
Naja kaouthia: L-amino-acid oxidase (EC 1.4.3.2), P0C2D4. Source: Purification and properties of the L-amino acid oxidase from monocellate cobra (Naja naja kaouthia) venom (PMID 1612186).
  - O2 + L-Tryptophan + H2O => NH3 + Indolepyruvate + H2O2; tissue venom; rate law Michaelis-Menten; pH 8.5, 25 °C; kcat/Km(L-Tryptophan) 4.3e+04 M^-1 s^-1, kcat 12.47 s^-1, Km(L-Tryptophan) 0.00029 M, concentration(unknown compound) 0.0024 mg/ml
Naja oxiana: L-amino-acid oxidase (EC 1.4.3.2), P0DI91. Source: L-Amino acid oxidase from Naja naja oxiana venom (PMID 18294891).
  - L-Tryptophan + O2 + H2O => H2O2 + NH3 + Indolepyruvate; tissue venom; cofactor FAD; rate law Michaelis-Menten; pH 8.5; concentration(unknown compound) 0.0016 mg/ml, kcat/Km(L-Tryptophan) 2.272e+04 M^-1 s^-1, kcat 18.04 ± 1.1 s^-1, Km(L-Tryptophan) 0.000147 ± 2.7e-05 M, concentration(L-Tryptophan) 2e-05 to 0.002 M
Ophiophagus hannah: L-amino-acid oxidase (EC 1.4.3.2).
  - H2O + O2 + L-Tryptophan => Indolepyruvate + NH3 + H2O2; rate law Michaelis-Menten; pH 8.5, 25 °C; concentration(unknown compound) 0.005 mg/ml, kcat/Km(L-Tryptophan) 3.208e+05 M^-1 s^-1, Km(L-Tryptophan) 0.0001 M, kcat 32.1 s^-1
Rattus norvegicus: L-amino-acid oxidase (EC 1.4.3.2), Hao2 (Q07523). Source: Rat kidney L-alpha-hydroxy acid oxidase: isolation of enzyme with one flavine coenzyme per two subunits (PMID 1148170).
  - O2 + H2O + L-Tryptophan => H2O2 + NH3 + Indolepyruvate; tissue kidney; rate law Michaelis-Menten; pH 8.4, 25 °C; Km(L-Tryptophan) 0.04 M, Vmax 2.667e-07 mol s^-1 g^-1